# Rabies vaccine
KEGG drug D06504
Also called: Rabavert (TN)

Efficacy
* Active immunization (rabies)

Diseases
* Rabies

Classification
* Anatomical Therapeutic Chemical (ATC) classification > J ANTIINFECTIVES FOR SYSTEMIC USE > J07 VACCINES > J07B VIRAL VACCINES > J07BG Rabies vaccines > J07BG01 Rabies, inactivated, whole virus
* USP drug classification > Immunological Agents > Vaccines > Rabies > Human Rabies Vaccine from Chicken Fibroblast Culture
* USP drug classification > Immunological Agents > Vaccines > Rabies > Human Rabies Vaccine from Human Diploid Cell Culture

Comment
* ATC code: J07BG01
* Product: D06504<US>

Cross-references
* PubChem: 47208160
